Relations of Homo sapiens 11beta-hydroxytestosterone in HumanCyc, through Pathway Commons
These relations were computed from reaction records, so a cited paper may support only one of the underlying steps.

11beta-hydroxytestosterone is produced from 11-oxotestosterone.
11beta-hydroxytestosterone is used to produce 11-oxotestosterone; 11beta-hydroxyandrost-4-ene-3,17-dione.